L-tryptophan biosynthesis in Paraburkholderia phytofirmans (strain DSM 17436 / LMG 22146 / PsJN) (Burkholderia phytofirmans)

Class: Amino-acid biosynthesis

Sub-pathway: L-tryptophan from chorismate
Step 4 of 5: Indole-3-glycerol phosphate synthase, gene trpC (Bphyt_3499), UniProt B2SZ04, EC 4.1.1.48
  1-(2-carboxyphenylamino)-1-deoxy-D-ribulose 5-phosphate + H(+) = (1S,2R)-1-C-(indol-3-yl)glycerol 3-phosphate + CO2 + H2O [RHEA:23476]
  Evidence for the pathway: by sequence model
Step 5 of 5: Tryptophan synthase alpha chain, gene trpA (Bphyt_6840), UniProt B2T9N0, EC 4.2.1.20
  (1S,2R)-1-C-(indol-3-yl)glycerol 3-phosphate + L-serine = D-glyceraldehyde 3-phosphate + L-tryptophan + H2O [RHEA:10532]
  Evidence for the pathway: by sequence model
